Olfr447 (MGI:MGI:3030281)
Organism: Mus musculus
Type: Gene Ontology causal activity model

Annotated activities:
- Or2a25 acts causally upstream of or within G protein-coupled receptor signaling pathway [sequence alignment: PMID 14611657]
- Or2a25 acts causally upstream of or within sensory perception of smell [sequence alignment: PMID 14611657]
- Or2a25 has olfactory receptor activity [sequence alignment: PMID 14611657]
Other statements:
- Or2a25 (located in membrane) [sequence alignment: PMID 14611657]